tRNA processing

Organism: Homo sapiens
Source: Reactome R-HSA-72306; GO: tRNA processing (GO:0008033)

Genes encoding transfer RNAs (tRNAs) are transcribed by RNA polymerase III in the nucleus and by mitochondrial RNA polymerase in the mitochondrion.
In the nucleus transcription reactions produce precursor tRNAs (pre-tRNAs) that have extra 5' leaders, 3' trailers, and, in some cases, introns which are removed by enzymes and enzyme complexes: RNase P cleaves the 5' leader, RNase Z cleaves the 3' trailer, TRNT1 polymerizes CCA onto the resulting 3' end, the TSEN complex cleaves at each end of the intron, and the tRNA ligase complex ligates the resulting exons (reviewed in Rossmanith et al. 1995, Phizicky and Hopper 2010, Suzuki et al. 2011, Abbott et al. 2014, Li and Mason 2014). The nucleotides within tRNAs undergo further chemical modifications such as methylation and deamination by a diverse set of enzymes (reviewed in Helm and Alfonzo 2014, Boschi-Muller and Motorin 2013). The order of events for each tRNA is not fully known and the understanding of the overall process is complicated by the retrograde (cytosol to nucleus) transport of tRNAs.
In the mitochondrial matrix transcription produces long precursor RNAs, H strand transcripts and an L strand transcript, that are cleaved by mitochondrial RNase P (an entirely proteinaceous complex), ELAC2, and other nucleases to yield 12S rRNA, 16S rRNA, mRNAs, and pre-tRNAs lacking 3' CCA sequences (reviewed in Van Haute et al. 2015). TRNT1 polymerizes an untemplated CCA sequence onto the 3' ends of the pre-tRNAs and chemical modifications are made to several nucleotides in the tRNAs.
References, PMID: 20810645, 24315934, 24490730, 7759547, 24917879, 26016801, 24898039, 21910628

Parent pathway: Metabolism of RNA
Sub-pathways:
- tRNA processing in the mitochondrion
- tRNA processing in the nucleus
- tRNA modification in the nucleus and cytosol
- tRNA modification in the mitochondrion

Genes (sub-pathways included) (150): AAAS, ADAT1, ADAT2, ADAT3, ALKBH8, CDKAL1, CLP1, CPSF1, CPSF4, CSTF2, CTU1, CTU2, DDX1, DUS2, ELAC2, EPRS1, FTSJ1, GON7, GTPBP3, HSD17B10, LAGE3, LCMT2, METTL1, MT-ATP6, MT-ATP8, MT-CO1, MT-CO2, MT-CO3, MT-CYB, MT-ND1, MT-ND2, MT-ND3, MT-ND4, MT-ND4L, MT-ND5, MT-ND6, MT-RNR1, MT-RNR2, MT-TA, MT-TC, MT-TD, MT-TE, MT-TF, MT-TG, MT-TH, MT-TI, MT-TK, MT-TL1, MT-TL2, MT-TM, MT-TN, MT-TP, MT-TQ, MT-TR, MT-TS1, MT-TS2, MT-TT, MT-TV, MT-TW, MT-TY, MTO1, NDC1, NSUN2, NSUN6, NUP107, NUP133, NUP153, NUP155, NUP160, NUP188, NUP205, NUP210, NUP214, NUP35, NUP37, NUP42, NUP43, NUP50, NUP54, NUP58, NUP62, NUP85, NUP88, NUP93, NUP98, OSGEP, OSGEPL1, POM121, POM121C, POP1, POP4, POP5, POP7, PRORP, PUS1, PUS3, PUS7, QNG1, QTRT1, QTRT2, RAE1, RAN, RANBP2, RPP14, RPP21, RPP25, RPP30, RPP38, RPP40, RPPH1, RTCB, RTRAF, SEC13, SEH1L, THADA, THG1L, TP53RK, TPR, TPRKB, TRDMT1, TRIT1, TRMT1, TRMT10A, TRMT10C, TRMT11, TRMT112, TRMT13, TRMT44, TRMT5, TRMT6, TRMT61A, TRMT61B, TRMT9B, TRMU, TRNT1, TSEN15, TSEN2, TSEN34, TSEN54, TSLIG1, TSLIG2, TSLIG3B, TYW1, TYW2, TYW3, TYW5, URM1, WDR4, XPOT, YRDC